CLK4 (CDC like kinase 4)
Homo sapiens, PhosphoSitePlus kinase-substrate dataset

Notation: residue and position, then seven residues on each side, with modifiable residues in lower case

Substrates (3):
- ABL1 (ABL proto-oncogene 1, non-receptor tyrosine kinase): T735 DTEWRSVtLPRDLQS (in vitro)
- MITF (melanocyte inducing transcription factor): Y360 ILKAsVDyIRKLQRE in HLH (in vivo)
- NR5A1 (nuclear receptor subfamily 5 group A member 1): S203 EYPEPYAsPPQPGLP (in vivo)
